isorhamnetin 3-O-glucoside (cpd31618) in ModelSEED biochemistry

formula C22H21O12, charge -1, mass 478.409; SMILES COc1cc(-c2oc3cc([O-])cc(O)c3c(=O)c2O[C@@H]2O[C@H](CO)[C@@H](O)[C@H](O)[C@H]2O)ccc1O; InChIKey CQLRUIIRRZYHHS-LFXZADKFSA-M

Synonyms: isorhamnetin 3-glucoside

MetaCyc CPD-14969

Formed in:
- UDP-glucose + Isorhamnetin <=> UDP + H+ + isorhamnetin 3-O-glucoside (rxn48472)
Consumed in:
- 4-Coumaroyl-CoA + isorhamnetin 3-O-glucoside <=> CoA + isorhamnetin 3-O-(6"-O-p-coumaroyl)-glucoside (rxn43469)
- 4-Coumaroyl-CoA + isorhamnetin 3-O-glucoside <=> CoA + isorhamnetin 3-O-(3"-O-p-coumaroyl)-glucoside (rxn45289)
- 4-Coumaroyl-CoA + isorhamnetin 3-O-glucoside <=> CoA + isorhamnetin 3-O-(4"-O-p-coumaroyl)-glucoside (rxn45679)
- Feruloyl-CoA + isorhamnetin 3-O-glucoside <=> CoA + isorhamnetin 3-O-(6"-O-feruloyl)-glucoside (rxn48238)